A human disease entry

Genes
* (NPC1/ D) NPC1 (NPC intracellular cholesterol transporter 1)
* (NPC2) NPC2 (NPC intracellular cholesterol transporter 2)

Pathways
* Lysosome (hsa04142)
* Cholesterol metabolism (hsa04979)

Networks
* Lysosome (nt06551)

Drugs
* Arimoclomol citrate
* Levacetylleucine

This disease is Niemann-Pick disease type C.
KEGG disease H00136
Category: Inherited metabolic disorder, Lysosomal disease

Niemann-Pick disease type C is an autosomal recessive lysosomal lipid storage disorder caused by a defect of NPC1 or NPC2 involved in cholesterol trafficking. The disease is characterized by neurodegeneration starting from early life. While NPC1 is a lysosomal transmembrane protein involved in shuttling of substrates to the Golgi and possibly elsewhere in cells, NPC2 is a soluble lysosomal protein known to bind cholesterol.

Parent group
* Defects in lysosomal trafficking
* Lysosomal storage disease

Subgroups
* Niemann-Pick disease type C1
* Niemann-Pick disease type C2

Classification
* Human diseases in ICD-11 classification > 05 Endocrine, nutritional or metabolic diseases > Metabolic disorders > Inborn errors of metabolism > 5C56  Lysosomal diseases
* Pathway-based classification of diseases > Cellular processes > nt06551  Lysosome

Comment
* Niemann-Pick disease, type D is now thought to be a variant of type C. TypeD has only been found in the French Canadian population of Yarmouth County, Nova Scotia.

Cross-references
* ICD-11: 5C56.0Y
* MeSH: D052556
* OMIM: 257220 607625

References
* Pacheco CD and Lieberman AP. The pathogenesis of Niemann-Pick type C disease: a role for autophagy? Expert Rev Mol Med 10:e26 (2008) doi:10.1017/S146239940800080X
* Vance JE. Lipid imbalance in the neurological disorder, Niemann-Pick C disease. FEBS Lett 580:5518-24 (2006) doi:10.1016/j.febslet.2006.06.008
* Ikonen E and Holtta-Vuori M. Cellular pathology of Niemann-Pick type C disease. Semin Cell Dev Biol 15:445-54 (2004) doi:10.1016/j.semcdb.2004.03.001
* Mukherjee S and Maxfield FR. Lipid and cholesterol trafficking in NPC. Biochim Biophys Acta 1685:28-37 (2004) doi:10.1016/j.bbalip.2004.08.009
* Walkley SU and Suzuki K. Consequences of NPC1 and NPC2 loss of function in mammalian neurons. Biochim Biophys Acta 1685:48-62 (2004) doi:10.1016/j.bbalip.2004.08.011
* Patterson MC et al. Miglustat for treatment of Niemann-Pick C disease: a randomised controlled study. Lancet Neurol 6:765-72 (2007) PMID:17689147 [drug]
